# 2,4-Dichloro-3-oxoadipate <=> CO2
KEGG reaction R09139

Equation
2,4-Dichloro-3-oxoadipate <=> CO2

Compounds
CO2 (C00011, CO2)
2,4-Dichloro-3-oxoadipate (C18244, C6H6Cl2O5)

Pathways
Chlorocyclohexane and chlorobenzene degradation (map00361)

Comment
unclear reaction
